References for The Emodepside (Emodepside) Family (TC 8.C.6)

Martin, R.J., S.K. Buxton, C. Neveu, C.L. Charvet, and A.P. Robertson. (2012). Emodepside and SL0-1 potassium channels: a review. Exp Parasitol 132: 40-46.